Protein lipoylation via endogenous pathway in Brucella suis biovar 1 (strain 1330)

Class: Protein modification

Sub-pathway: protein N(6)-(lipoyl)lysine from octanoyl-[acyl-carrier-protein]
Step 1 of 2: Octanoyltransferase, gene lipB (BRA0589), UniProt Q8FW72, EC 2.3.1.181
  octanoyl-[ACP] + L-lysyl-[protein] = N(6)-octanoyl-L-lysyl-[protein] + holo-[ACP] + H(+) [RHEA:17665]
  Location: Cytoplasm
  Evidence for the pathway: by sequence model
Step 2 of 2: Lipoyl synthase, gene lipA (BR1124), UniProt P65282, EC 2.8.1.8
  [[Fe-S] cluster scaffold protein carrying a second [4Fe-4S](2+) cluster] + N(6)-octanoyl-L-lysyl-[protein] + 2 oxidized [2Fe-2S]-[ferredoxin] + 2 S-adenosyl-L-methionine + 4 H(+) = [[Fe-S] cluster scaffold protein] + N(6)-[(R)-dihydrolipoyl]-L-lysyl-[protein] + 4 Fe(3+) + 2 hydrogen sulfide + 2 5'-deoxyadenosine + 2 L-methionine + 2 reduced [2Fe-2S]-[ferredoxin] [RHEA:16585]
  Cofactors: [4Fe-4S] cluster
  Location: Cytoplasm
  Evidence for the pathway: by sequence model
